Pathway figure: Genetic alterations that lead to HIF activation in GBM
Paper: The Role of Hypoxia in Glioblastoma Invasion. Ana Rita Monteiro, et al. Cells. 2017 Dec;6(4):45. PMC5755503, Figure 2
Candidate Homo sapiens genes, from OCR of the figure and alias matching: EGF, EGFR, TH, PTEN, MDM2, MTOR

Caption: Genetic alterations that lead to HIF activation in GBM. (A) EGFR gene amplification and/or overexpression is frequent in GBM. The most common EGFR gene mutation (EGFRvIII) consists in the deletion of exons 2–7, resulting in a constitutively active and ligand independent receptor. Initiation of EGFR/EGFRvIII signaling by ligand binding, gene amplification, or mutation results in activation of the PI3K/AKT/mTOR pathway with the subsequent up-regulation of HIF-1α. PTEN gene deletion is common in GBM. PTEN protein is the main inhibitor of the PI3K/AKT signaling pathway, as such loss of PTEN function leads to increased HIF-1α via the PI3K/AKT/mTOR pathway; (B) It has been proposed that p53 may lead to inhibition of HIF activity in hypoxia by promoting MDM2-mediated ubiquitination and degradation of HIF-1α. Therefore, the loss of the p53 gene, which is common in GBM, will lead to HIF-1α stabilization.
